Reaction: 2 oxidized [2Fe-2S]-[ferredoxin] (MNXM1089881) + D-glyceraldehyde 3-phosphate (MNXM1372045) + H2O (WATER) = 2 reduced [2Fe-2S]-[ferredoxin] (MNXM1089882) + (2R)-3-phosphoglycerate (MNXM727604)
Not balanced or not checked.
Compounds:
- oxidized [2Fe-2S]-[ferredoxin] (MNXM1089881; rheaG:10000)
- D-glyceraldehyde 3-phosphate (MNXM1372045; chebi:59776), C3H5O6P, charge -2, SMILES O=C[C@H](O)COP(=O)([O-])[O-]
- H2O (WATER; mnx:WATER), H2O, charge 0, SMILES [H]O[H]
- reduced [2Fe-2S]-[ferredoxin] (MNXM1089882; rheaG:10001)
- (2R)-3-phosphoglycerate (MNXM727604; chebi:58272), C3H4O7P, charge -3, SMILES O=C([O-])[C@H](O)COP(=O)([O-])[O-]

The same reaction in each source database:
- Rhea: D-glyceraldehyde 3-phosphate + 2 oxidized [2Fe-2S]-[ferredoxin] + H2O = (2R)-3-phosphoglycerate + 2 reduced [2Fe-2S]-[ferredoxin] + 3 H(+)

Names: glyceraldehyde-3-phosphate dehydrogenase (ferredoxin)
EC numbers: 1.2.7.6 (glyceraldehyde-3-phosphate dehydrogenase (ferredoxin))
Source identifiers: Rhea 24148
MetaNetX MNXR166327
